Reaction: S-Adenosyl-L-methionine + Methylsuccinate <-> Unknown + S-Adenosyl-L-homocysteine (SABIO-RK)
MetaNetX Reaction: MNXR172910

Also curated for: Escherichia coli EC 2.1.1.144 trans-aconitate 2-methyltransferase (PMID 11695919); Saccharomyces cerevisiae EC 2.1.1.145 trans-aconitate 3-methyltransferase (PMID 11695919).